MNXR101245: Lathosterol oxidase

Reaction: H(+) (MNXM1) + O2 (MNXM735438) + NADPH (MNXM738702) + lathosterol (MNXM810) = NADP(+) (MNXM5) + 7-dehydrocholesterol (MNXM730454) + 2 H2O (WATER)
Mass and charge balanced.
Compounds:
- H(+) (MNXM1; mnx:PROTON), H, charge 1, SMILES [H+]
- O2 (MNXM735438; chebi:15379), O2, charge 0, SMILES O=O
- NADPH (MNXM738702; chebi:57783), C21H26N7O17P3, charge -4, SMILES NC(=O)C1=CN([C@@H]2O[C@H](COP(=O)([O-])OP(=O)([O-])OC[C@H]3O[C@@H](N4C=NC5=C4N=CN=C5N)[C@H](OP(=O)([O-])[O-])[C@@H]3O)[C@@H](O)[C@H]2O)C=CC1
- lathosterol (MNXM810; chebi:17168), C27H46O, charge 0, SMILES CC(C)CCC[C@@H](C)[C@H]1CC[C@H]2C3=CC[C@H]4C[C@@H](O)CC[C@]4(C)[C@H]3CC[C@]12C
- NADP(+) (MNXM5; chebi:58349), C21H25N7O17P3, charge -3, SMILES NC(=O)C1=CC=C[N+]([C@@H]2O[C@H](COP(=O)([O-])OP(=O)([O-])OC[C@H]3O[C@@H](N4C=NC5=C4N=CN=C5N)[C@H](OP(=O)([O-])[O-])[C@@H]3O)[C@@H](O)[C@H]2O)=C1
- 7-dehydrocholesterol (MNXM730454; chebi:17759), C27H44O, charge 0, SMILES CC(C)CCC[C@@H](C)[C@H]1CC[C@H]2C3=CC=C4C[C@@H](O)CC[C@]4(C)[C@H]3CC[C@]12C
- H2O (WATER; mnx:WATER), H2O, charge 0, SMILES [H]O[H]
EC numbers: 1.14.21.6 (Transferred entry: 1.14.19.20)

The same reaction in each source database:
- BiGG LSTO2r (Lathosterol oxidase): 2 H2O H2O + Nicotinamide adenine dinucleotide phosphate + Cholesta-5,7-dien-3beta-ol = H+ + Nicotinamide adenine dinucleotide phosphate - reduced + O2 O2 + 5alpha-Cholest-7-en-3beta-ol
- BiGG LTHSTRLOR (Lathosterol, NADPH:oxygen 5-oxidoreductase): 2 H2O H2O + Nicotinamide adenine dinucleotide phosphate + Cholesta-5,7-dien-3beta-ol = H+ + Nicotinamide adenine dinucleotide phosphate - reduced + O2 O2 + 5alpha-Cholest-7-en-3beta-ol
- ModelSEED rxn04993 (5alpha-cholest-7-en-3beta-ol, NADPH:oxygen 5-oxidoreductase; 5-DES; 5alpha-cholest-7-en-3beta-ol,NAD(P)H:oxygen 5-oxidoreductase; R07215; delta7-sterol 5-desaturase; delta7-sterol delta5-dehydrogenase; delta7-sterol-C5(6)-desaturase; lathosterol oxidase): NADPH + O2 + H+ + Lathosterol = 2 H2O + NADP + Provitamin D3
- ModelSEED rxn35629 (delta7-sterol-C5(6)-desaturase; 1.14.21.6-RXN.r.metaexp.NADP_NADPH; 5-DES; 5alpha-cholest-7-en-3beta-ol, NADPH:oxygen 5-oxidoreductase; 5alpha-cholest-7-en-3beta-ol,NAD(P)H:oxygen 5-oxidoreductase; delta7-sterol 5-desaturase; delta7-sterol delta5-dehydrogenase; lathosterol oxidase): NADPH + O2 + H+ + Lathosterol = 2 H2O + NADP + Provitamin D3
- VMH HMR_1558: O2 + h + Nicotinamide adenine dinucleotide phosphate - reduced + 5alpha-cholest-7-en-3beta-ol => 2 Water + Nicotinamide adenine dinucleotide phosphate + cholesta-5,7-dien-3beta-ol
- VMH LSTO2r: O2 + h + Nicotinamide adenine dinucleotide phosphate - reduced + 5alpha-cholest-7-en-3beta-ol => cholesta-5,7-dien-3beta-ol + 2 Water + Nicotinamide adenine dinucleotide phosphate
